CeRNA network directly associated with hypertensive nephropathy
Identification of biomarkers and pathways in hypertensive nephropathy based on the ceRNA regulatory network. Zhen Wang, et al. BMC Nephrol. 2020;21:476. PMC7659166, F4

The ceRNA network directly associated with hypertensive nephropathy. The yellow prismatic represented KEGG pathway. The circle represented mRNA, the triangle represented miRNA, and the green square represented lncRNA

Automatic matches of the figure's words to Homo sapiens gene names (unchecked): SNHG14, ZNF252P-AS1, TUG1, MIR503HG, PPP1R3C, PRKAR2B, AKT3
